sodorifen synthase
EC 4.2.3.205
Class: Lyases > Carbon-oxygen lyases > Acting on phosphates
Systematic name: pre-sodorifen diphosphate-lyase [sodorifen-forming]
Also called: sodD (gene name)

## Reaction
pre-sodorifen diphosphate = sodorifen + diphosphate

## Reactions in KEGG
Pre-sodorifen diphosphate <=> Sodorifen + Diphosphate (R12490)

## Substrates
pre-sodorifen diphosphate

## Products
sodorifen; diphosphate

## Comment
The enzyme has been characterized from the bacterium Serratia plymuthica.

## Orthologs
sodorifen synthase (sodD, K23873)

## History
EC 4.2.3.205 created 2019

## References
Domik D et al. Analysis of a new cluster of genes involved in the synthesis of the unique volatile organic compound sodorifen of Serratia plymuthica 4Rx13. FEMS Microbiol Lett 363:fnw139 (2016) PMID:27231241
Schmidt R et al. Fungal volatile compounds induce production of the secondary metabolite Sodorifen in Serratia plymuthica PRI-2C. Sci Rep 7:862 (2017) PMID:28408760
von Reuss S et al. Sodorifen Biosynthesis in the Rhizobacterium Serratia plymuthica Involves Methylation and Cyclization of MEP-Derived Farnesyl Pyrophosphate by a SAM-Dependent C-Methyltransferase. J Am Chem Soc 140:11855-11862 (2018) PMID:30133268
